Ackr2 (MGI:MGI:1891697)
Organism: Mus musculus
Type: Gene Ontology causal activity model

Annotated activities:
- Ackr2 has C-C chemokine receptor activity [direct assay: PMID 9139699]
- Ackr2 acts causally upstream of or within signal transduction [direct assay: PMID 9139699]
- Ackr2 has protein binding; input Ccl3 [physical interaction: PMID 9139699]